Ortholog: phosphatidylinositol-4,5-bisphosphate 4-phosphatase
KEGG ortholog K13084
Symbol: TMEM55
EC: 3.1.3.78

Reactions catalysed
1-Phosphatidyl-D-myo-inositol 4,5-bisphosphate + H2O <=> 1-Phosphatidyl-1D-myo-inositol 5-phosphate + Orthophosphate (R08981)

Pathways
Phosphatidylinositol signaling system (map04070)

Functional classification
Enzymes > 3. Hydrolases > 3.1  Acting on ester bonds > 3.1.3  Phosphoric-monoester hydrolases > 3.1.3.78  phosphatidylinositol-4,5-bisphosphate 4-phosphatase

Genes in model organisms
Homo sapiens (human): PIP4P2, PIP4P1
Mus musculus (house mouse): Pip4p1, Pip4p2
Drosophila melanogaster (fruit fly): CG6707
Caenorhabditis elegans (nematode): pipp-4P
Rattus norvegicus (rat): Pip4p2, Pip4p1
Danio rerio (zebrafish): pip4p1b, pip4p1a, pip4p2

References
Ungewickell A et al. The identification and characterization of two phosphatidylinositol-4,5-bisphosphate 4-phosphatases. Proc Natl Acad Sci U S A 102:18854-9 (2005) doi:10.1073/pnas.0509740102
